MNXR169647: arachidonate 15-lipoxygenase

Reaction: (9S,16S)-dihydroperoxy-(10E,12Z,14E)-octadecatrienoate = (9S)-hydroperoxy-(10E,12Z,15Z)-octadecatrienoate + O2
Mass and charge balanced.
EC numbers: 1.13.11.33 (arachidonate 15-lipoxygenase)

The same reaction in each source database:
- MetaCyc RXN-23472: 9(S)-HpOTre + dioxygen => 9,16-DiHpOTrE
- Rhea 51256: (9S)-hydroperoxy-(10E,12Z,15Z)-octadecatrienoate + O2 = (9S,16S)-dihydroperoxy-(10E,12Z,14E)-octadecatrienoate
